Organism: Saccharomyces cerevisiae S288C
EC: 3.5.1.1
Location: Secreted, cell wall
General function: Involved in asparaginase activity
Specific function: L-asparagine + H(2)O = L-aspartate + NH(3)

Pathways
Nitrogen metabolism (PW002504); Alanine, aspartate and glutamate metabolism (ec00250); Cyanoamino acid metabolism (ec00460); Nitrogen metabolism (ec00910)

Metabolites
Ammonia; L-Asparagine; Ammonium; water; L-Aspartic acid

Gene Ontology
Function: hydrolase activity; hydrolase activity, acting on carbon-nitrogen (but not peptide) bonds; hydrolase activity, acting on carbon-nitrogen (but not peptide) bonds, in linear amides; asparaginase activity; catalytic activity
Process: asparagine metabolic process; metabolic process; cellular metabolic process; cellular amino acid and derivative metabolic process; cellular amino acid metabolic process; aspartate family amino acid metabolic process

References
PMID 3042786, PMID 9169871, PMID 17322287, PMID 342521, PMID 6995441, PMID 6986375

Protein: L-asparaginase 2 (ASP3-1, YLR155C, UniProt P11163); also called L-asparaginase II, L-asparagine amidohydrolase II, ASP II